EC 1.6.3.1: NAD(P)H oxidase (H2O2-forming) (BRENDA) (part 3 of 14)
Inhibitors (-) in Homo sapiens: 2-(2,5-dichlorobenzyl)-4-methyl-3-methylidene-5-(pyridin-2-ylmethyl)-1,2,3,5-tetrahydro-6H-pyrazolo[4,3-c]pyridin-6-one [Laleu 2010]; 2-(2-chloro-4-fluorobenzyl)-4-methyl-3-methylidene-5-(pyridin-2-ylmethyl)-1,2,3,5-tetrahydro-6H-pyrazolo[4,3-c]pyridin-6-one [Laleu 2010]; 2-(2-chloro-4-fluorophenyl)-4,5-dimethyl-1H-pyrazolo[4,3-c]-pyridine-3,6(2H,5H)-dione [Laleu 2010]; 2-(2-chloro-4-fluorophenyl)-4-methyl-5-(pyridin-2-ylmethyl)-1H-pyrazolo[4,3-c]pyridine-3,6(2H,5H)-dione [Laleu 2010]; 2-(2-chloro-4-fluorophenyl)-5-(2-pyridin-2-ylethyl)-4-(pyrrolidin-1-ylmethyl)-1H-pyrazolo[4,3-c]pyridine-3,6(2H,5H)-dione [Laleu 2010]; 2-(2-chlorophenyl)-4,5-dimethyl-1H-pyrazolo[4,3-c]pyridine-3,6(2H,5H)-dione [Laleu 2010]; 2-(2-chlorophenyl)-4-(2-fluorophenyl)-5-methyl-1H-pyrazolo[4,3-c]pyridine-3,6(2H,5H)-dione [Laleu 2010]; 2-(2-chlorophenyl)-4-([methyl(phenyl)amino]methyl)-5-[2-(pyridin-2-yl)ethyl]-1H-pyrazolo[4,3-c]pyridine-3,6(2H,5H)-dione [Laleu 2010]; 2-(2-chlorophenyl)-4-methyl-5-(3-phenylprop-2-yn-1-yl)-1H-pyrazolo[4,3-c]pyridine-3,6(2H,5H)-dione [Laleu 2010]; 2-(2-chlorophenyl)-4-methyl-5-(4-[(4-methylpiperazin-1-yl)methyl]benzyl)-1H-pyrazolo[4,3-c]pyridine-3,6(2H,5H)-dione [Laleu 2010]; 2-(2-chlorophenyl)-4-methyl-5-(pyridin-2-ylmethyl)-1H-pyrazolo-[4,3-c]pyridine-3,6(2H,5H)-dione [Laleu 2010]; 2-(2-chlorophenyl)-4-methyl-5-[(6-morpholin-4-ylpyridin-2-yl)-methyl]-1H-pyrazolo[4,3-c]pyridine-3,6(2H,5H)-dione [Laleu 2010]; 2-(2-chlorophenyl)-4-methyl-5-[4-(4-methylpiperazin-1-yl)-4-oxobutyl]-1H-pyrazolo[4,3-c]pyridine-3,6(2H,5H)-dione [Laleu 2010]; 2-(2-chlorophenyl)-4-[(4-fluorophenoxy)methyl]-5-methyl-1H-pyrazolo[4,3-c]pyridine-3,6(2H,5H)-dione [Laleu 2010]; 2-(2-chlorophenyl)-4-[[4-(3-methoxyphenyl)piperazin-1-yl]-methyl]-5-methyl-1H-pyrazolo[4,3-c]pyridine-3,6(2H,5H)-dione [Laleu 2010]; 2-(2-chlorophenyl)-4-[[methyl(phenyl)amino]methyl]-5-(pyridin-4-ylmethyl)-1H-pyrazolo[4,3-c]pyridine-3,6(2H,5H)-dione [Laleu 2010]; 2-(2-chlorophenyl)-5-(3-ethoxypropyl)-4-methyl-1-(pyridin-2-ylmethyl)-1H-pyrazolo[4,3-c]pyridine-3,6(2H,5H)-dione [Laleu 2010]; 2-(2-chlorophenyl)-5-(3-hydroxypropyl)-4-methyl-1H-pyrazolo[4,3-c]pyridine-3,6(2H,5H)-dione [Laleu 2010]; 2-(2-chlorophenyl)-5-(cyclohexylmethyl)-4-methyl-1H-pyrazolo[4,3-c]pyridine-3,6(2H,5H)-dione [Laleu 2010]; 2-(2-chlorophenyl)-5-[(1-methyl-1H-pyrazol-3-yl)methyl]-4-[[methyl(pyridin-3-ylmethyl)amino]methyl]-1H-pyrazolo[4,3-c]-pyridine-3,6(2H,5H)-dione [Laleu 2010]; 2-(2-chlorophenyl)-5-[2-(dimethylamino)ethyl]-4-methyl-1H-pyrazolo[4,3-c]pyridine-3,6(2H,5H)-dione [Laleu 2010]
Inhibitors (-) in Homo sapiens: 2-(2-fluorophenyl)-4,5-dimethyl-1H-pyrazolo[4,3-c]pyridine-3,6(2H,5H)-dione [Laleu 2010]; 2-(2-methoxyethyl)-4-methyl-3-methylidene-5-(pyridin-2-ylmethyl)-1,2,3,5-tetrahydro-6H-pyrazolo[4,3-c]pyridin-6-one [Laleu 2010]; 2-(3-chlorophenyl)-4,5-dimethyl-1H-pyrazolo[4,3-c]pyridine-3,6(2H,5H)-dione [Laleu 2010]; 2-(4-chlorobenzyl)-4-methyl-3-methylidene-5-(pyridin-2-ylmethyl)-1,2,3,5-tetrahydro-6H-pyrazolo[4,3-c]pyridin-6-one [Laleu 2010]; 2-(4H-3,1-benzothiazin-2-yl)-1-benzyl-4-methyl-5-(tetrahydrofuran-2-ylmethyl)-1H-pyrazolo[4,3-c]pyridine-3,6(2H,5H)-dione [Laleu 2010]; 2-(7-chloroquinolin-4-yl)-4-methyl-3-methylidene-5-(pyridin-2-ylmethyl)-1,2,3,5-tetrahydro-6H-pyrazolo[4,3-c]pyridin-6-one [Laleu 2010]; 2-benzyl-4-methyl-3-methylidene-5-(pyridin-2-ylmethyl)-1,2,3,5-tetrahydro-6H-pyrazolo[4,3-c]pyridin-6-one [Laleu 2010]; 2-[2-(4-chlorophenoxy)ethyl]-4-methyl-3-methylidene-5-(pyridin-2-ylmethyl)-1,2,3,5-tetrahydro-6H-pyrazolo[4,3-c]pyridin-6-one [Laleu 2010]; 2-[4-(benzyloxy)phenyl]-4,5-dimethyl-1H-pyrazolo[4,3-c]pyridine-3,6(2H,5H)-dione [Laleu 2010]; 3-(3-chlorophenyl)-N-[2-(piperazin-1-yl)phenyl]-1,4,6,7-tetrahydro-5H-pyrazolo[4,3-c]pyridine-5-carboxamide (Shionigi compound) [Laleu 2010]; 3-(4,5-dimethyl-3,6-dioxo-1,3,5,6-tetrahydro-2H-pyrazolo[4,3-c]pyridin-2-yl)benzonitrile [Laleu 2010]; 4,5-dimethyl-2-(4-phenyl-1,3-thiazol-2-yl)-1H-pyrazolo[4,3-c]pyridine-3,6(2H,5H)-dione [Laleu 2010]; 4,5-dimethyl-2-(5-[(4-methylpiperazin-1-yl)sulfonyl]pyridin-2-yl)-1H-pyrazolo[4,3-c]pyridine-3,6(2H,5H)-dione [Laleu 2010]; 4-methyl-2-(2-methylphenyl)-5-(pyridine-2-ylmethyl)-1H-pyrazolo[4,3-c]pyridine-3,6(2H,5H)-dione [Laleu 2010]; 4-methyl-2-phenyl-5-(2-phenylethyl)-1H-pyrazolo[4,3-c]pyridine-3,6(2H,5H)-dione [Laleu 2010]; 4-methyl-2-phenyl-5-(pyridin-3-ylmethyl)-1H-pyrazolo[4,3-c]-pyridine-3,6(2H,5H)-dione [Laleu 2010]; 4-methyl-3-methylidene-2-(2-phenylethyl)-5-(pyridin-2-ylmethyl)-1,2,3,5-tetrahydro-6H-pyrazolo[4,3-c]pyridin-6-one [Laleu 2010]; 4-methyl-3-methylidene-2-[2-(morpholin-4-yl)ethyl]-5-(pyridin-2-ylmethyl)-1,2,3,5-tetrahydro-6H-pyrazolo[4,3-c]pyridin-6-one [Laleu 2010]; 4-methyl-5-(3-phenoxybenzyl)-2-([1,2,4]triazolo[4,3-b]pyridazin-6-yl)-1H-pyrazolo[4,3-c]pyridine-3,6(2H,5H)-dione [Laleu 2010]; 4-[(4-fluorophenoxy)methyl]-5-(2-methoxyethyl)-2-(2-morpholin-4-ylethyl)-1H-pyrazolo[4,3-c]pyridine-3,6(2H,5H)-dione [Laleu 2010]; 4-[(benzyloxy)methyl]-2-(2-chlorophenyl)-5-(pyrazin-2-ylmethyl)-1H-pyrazolo[4,3-c]pyridine-3,6(2H,5H)-dione [Laleu 2010]
Inhibitors (-) in Homo sapiens: 4-[[(2-chlorobenzyl)oxy]methyl]-2-(2-chlorophenyl)-5-methyl-1H-pyrazolo[4,3-c]pyridine-3,6(2H,5H)-dione [Laleu 2010]; 4-[[2-(1,3-benzothiazol-2-yl)-4-methyl-3,6-dioxo-1,2,3,6-tetrahydro-5H-pyrazolo[4,3-c]pyridin-5-yl]methyl]benzoic acid [Laleu 2010]; 4-[[2-(2-chlorophenyl)-4-methyl-3,6-dioxo-1,2,3,6-tetrahydro-5H-pyrazolo[4,3-c]pyridin-5-yl]methyl]benzenesulfonamide [Laleu 2010]; 4-[[benzyl(methyl)amino]methyl]-2-(2-chloro-4-fluorophenyl)-5-(3-methoxypropyl)-1H-pyrazolo[4,3-c]pyridine-3,6(2H,5H)-dione [Laleu 2010]; 5-(1,3-benzodioxol-5-ylmethyl)-4-methyl-2-phenyl-1H-pyrazolo[4,3-c]pyridine-3,6(2H,5H)-dione [Laleu 2010]; 5-(furan-2-ylmethyl)-4-methyl-2-phenyl-1H-pyrazolo[4,3-c]pyridine-3,6(2H,5H)-dione [Laleu 2010]; 5-benzyl-2-(4-fluorophenyl)-4-methyl-1H-pyrazolo[4,3-c]pyridine-3,6(2H,5H)-dione [Laleu 2010]; diphenyliodonium [Laleu 2010]; fulvene-5 [Laleu 2010]; N-[2-(2-chlorophenyl)-4-methyl-3,6-dioxo-1,2,3,6-tetrahydro-5H-pyrazolo[4,3-c]pyridin-5-yl]-2-(4-fluorophenoxy)acetamide [Laleu 2010]; N-[3-(4,5-dimethyl-3,6-dioxo-1,3,5,6-tetrahydro-2H-pyrazolo[4,3-c]pyridin-2-yl)phenyl]acetamide [Laleu 2010]; apocynin (broad class Nox inhibitor) [Loughlin 2010]; apocynin (4-hydroxy-3-methoxyacetophenonesubstituted, a natural molecule structurally related to vanillin, acts on p47phox, requires a peroxidase such as MPO) [El-Benna 2012]; ATDITGPIILQTYRA (a peptide inhibitor derived from human p47phox) [El-Benna 2012]; AYRRNSVRFVRFLN (a peptide inhibitor derived from human p47phox) [El-Benna 2012]; CERLVRFWRSQQKVV (a peptide inhibitor derived from human gp91phox/NOX2) [El-Benna 2012]; CSTRVRRQLDRNLTFHK (a peptide inhibitor derived from human gp91phox/NOX2) [El-Benna 2012]; diphenylene iodonium (directly inhibits the activity of enzyme component gp91phox/NOX2, the inhibitor targets the FAD binding sequence found in other flavoproteins and is therefore not specific for NOX2) [El-Benna 2012]; FAVHHDEEDVITG (a peptide inhibitor derived from human gp91phox/NOX2) [El-Benna 2012]; FIRHIALLGFEKRFV (a peptide inhibitor derived from human p47phox) [El-Benna 2012]; FLRGSSACCSTRVRRQL (a peptide inhibitor derived from human gp91phox/NOX2) [El-Benna 2012]; IRNAHSIHQRSRKRL (a peptide inhibitor derived from human p47phox) [El-Benna 2012]; ISNSESGPRGVHFIFNKENF (a peptide inhibitor derived from human gp91phox/NOX2) [El-Benna 2012]; KTIELQMKKKGFKM (a peptide inhibitor derived from human gp91phox/NOX2) [El-Benna 2012]; LKLKKIYFYWLCRDTHAF (a peptide inhibitor derived from human gp91phox/NOX2) [El-Benna 2012]
Inhibitors (-) in Homo sapiens: LKSVWYKYCN (a peptide inhibitor derived from human gp91phox/NOX2) [El-Benna 2012]; LKSVWYKYCNN (a peptide inhibitor derived from human gp91phox/NOX2) [El-Benna 2012]; PTKISRCPPHLLDFFK (a peptide inhibitor derived from human p47phox) [El-Benna 2012]; QRRRQARPGPQSPG (a peptide inhibitor derived from human p47phox) [El-Benna 2012]; RFVPSQHYVYMFLVK (a peptide inhibitor derived from human p47phox) [El-Benna 2012]; RGVHFIF (a peptide inhibitor derived from human gp91phox/NOX2) [El-Benna 2012]; RRNSVRFLQQRRRQA (a peptide inhibitor derived from human p47phox) [El-Benna 2012]; RRSSIRNAHSIHQRSRKRLS (a peptide inhibitor derived from human p47phox) [El-Benna 2012]; RSRKRLSQDAYRRNSVRF (a peptide inhibitor derived from human p47phox) [El-Benna 2012]; RSRKRLSQDAYRRNSVRFLQQR (a peptide inhibitor derived from human p47phox) [El-Benna 2012]; SRKRLSQDAYRRNS (a peptide inhibitor derived from human p47phox) [El-Benna 2012]; STRVRRQLDRNLTF (a peptide inhibitor derived from human gp91phox/NOX2) [El-Benna 2012]; VWYYRVYDIPPKFFYTRKLL (a peptide inhibitor derived from human gp91phox/NOX2) [El-Benna 2012]; WWFCQMKAKRGWIPA (a peptide inhibitor derived from human p47phox) [El-Benna 2012]; apocynin (inhibition of NOX1 and NOX2) [Lassegue 2012]; Cdc42 (a small monomeric GTPase, competitive inhibitor of Nox2, might also be a competitive inhibitor of Nox1) [Lassegue 2012]; GK-136901 (inhibition of NOX1 and NOX4) [Lassegue 2012]; ML171 (inhibition NOX1) [Lassegue 2012]; V204A mutant is a competitive inhibitor of wild-type p67phox [Lassegue 2012]; Nox2ds-tat (inhibition of NAOX1 and NOX2) [Lassegue 2012]; Plumbagin (inhibition of NOX4) [Lassegue 2012]; VAS2870 (inhibition of NOX2 and NOX4) [Lassegue 2012]
Ki in Homo sapiens: 0.026 mM for propylthiouracil [Ferreira 2003]; 0.031 mM for methimazol [Ferreira 2003]; 0.000047 mM for 2-(2-chlorophenyl)-5-[(1-methyl-1H-pyrazol-3-yl)methyl]-4-[[methyl(pyridin-3-ylmethyl)amino]methyl]-1H-pyrazolo[4,3-c]-pyridine-3,6(2H,5H)-dione (0.1 M phosphate buffer, pH 7.4, 37°C) [Laleu 2010]; 0.000065 mM for 2-(2-chlorophenyl)-4-[[4-(3-methoxyphenyl)piperazin-1-yl]-methyl]-5-methyl-1H-pyrazolo[4,3-c]pyridine-3,6(2H,5H)-dione (0.1 M phosphate buffer, pH 7.4, 37°C) [Laleu 2010]; 0.000082 mM for 4-[[(2-chlorobenzyl)oxy]methyl]-2-(2-chlorophenyl)-5-methyl-1H-pyrazolo[4,3-c]pyridine-3,6(2H,5H)-dione (0.1 M phosphate buffer, pH 7.4, 37°C) [Laleu 2010]; 0.000095 mM for 4-[(benzyloxy)methyl]-2-(2-chlorophenyl)-5-(pyrazin-2-ylmethyl)-1H-pyrazolo[4,3-c]pyridine-3,6(2H,5H)-dione (0.1 M phosphate buffer, pH 7.4, 37°C) [Laleu 2010]; 0.000114 mM for 2-(2-chloro-4-fluorophenyl)-5-(2-pyridin-2-ylethyl)-4-(pyrrolidin-1-ylmethyl)-1H-pyrazolo[4,3-c]pyridine-3,6(2H,5H)-dione (0.1 M phosphate buffer, pH 7.4, 37°C) [Laleu 2010]; 0.000114 mM for 2-(2-chlorophenyl)-4-[(4-fluorophenoxy)methyl]-5-methyl-1H-pyrazolo[4,3-c]pyridine-3,6(2H,5H)-dione (0.1 M phosphate buffer, pH 7.4, 37°C) [Laleu 2010]; 0.000128 mM for 2-(2-chlorophenyl)-4-(2-fluorophenyl)-5-methyl-1H-pyrazolo[4,3-c]pyridine-3,6(2H,5H)-dione (0.1 M phosphate buffer, pH 7.4, 37°C) [Laleu 2010]; 0.000151 mM for 2-(2-chlorophenyl)-4-[[methyl(phenyl)amino]methyl]-5-(pyridin-4-ylmethyl)-1H-pyrazolo[4,3-c]pyridine-3,6(2H,5H)-dione (0.1 M phosphate buffer, pH 7.4, 37°C) [Laleu 2010]; 0.000153 mM for 4-[(4-fluorophenoxy)methyl]-5-(2-methoxyethyl)-2-(2-morpholin-4-ylethyl)-1H-pyrazolo[4,3-c]pyridine-3,6(2H,5H)-dione (0.1 M phosphate buffer, pH 7.4, 37°C) [Laleu 2010]; 0.000158 mM for 2-(2-chlorophenyl)-4-methyl-5-(3-phenylprop-2-yn-1-yl)-1H-pyrazolo[4,3-c]pyridine-3,6(2H,5H)-dione (0.1 M phosphate buffer, pH 7.4, 37°C) [Laleu 2010]; 0.000165 mM for 2-(2-chlorophenyl)-4-methyl-5-(pyridin-2-ylmethyl)-1H-pyrazolo-[4,3-c]pyridine-3,6(2H,5H)-dione (0.1 M phosphate buffer, pH 7.4, 37°C) [Laleu 2010]; 0.000165 mM for 4-[[benzyl(methyl)amino]methyl]-2-(2-chloro-4-fluorophenyl)-5-(3-methoxypropyl)-1H-pyrazolo[4,3-c]pyridine-3,6(2H,5H)-dione (0.1 M phosphate buffer, pH 7.4, 37°C) [Laleu 2010]; 0.000172 mM for 2-(2-chlorophenyl)-4-([methyl(phenyl)amino]methyl)-5-[2-(pyridin-2-yl)ethyl]-1H-pyrazolo[4,3-c]pyridine-3,6(2H,5H)-dione (0.1 M phosphate buffer, pH 7.4, 37°C) [Laleu 2010]; 0.000173 mM for 4-methyl-2-(2-methylphenyl)-5-(pyridine-2-ylmethyl)-1H-pyrazolo[4,3-c]pyridine-3,6(2H,5H)-dione (0.1 M phosphate buffer, pH 7.4, 37°C) [Laleu 2010]
Ki in Homo sapiens: 0.000213 mM for 2-(2-chloro-4-fluorophenyl)-4,5-dimethyl-1H-pyrazolo[4,3-c]-pyridine-3,6(2H,5H)-dione (0.1 M phosphate buffer, pH 7.4, 37°C) [Laleu 2010]; 0.000215 mM for 2-(2-chlorophenyl)-4,5-dimethyl-1H-pyrazolo[4,3-c]pyridine-3,6(2H,5H)-dione (0.1 M phosphate buffer, pH 7.4, 37°C) [Laleu 2010]; 0.000218 mM for N-[2-(2-chlorophenyl)-4-methyl-3,6-dioxo-1,2,3,6-tetrahydro-5H-pyrazolo[4,3-c]pyridin-5-yl]-2-(4-fluorophenoxy)acetamide (0.1 M phosphate buffer, pH 7.4, 37°C) [Laleu 2010]; 0.000218 mM for 2-(2,5-dichlorobenzyl)-4-methyl-3-methylidene-5-(pyridin-2-ylmethyl)-1,2,3,5-tetrahydro-6H-pyrazolo[4,3-c]pyridin-6-one (0.1 M phosphate buffer, pH 7.4, 37°C) [Laleu 2010]; 0.000235 mM for 2-(2-chlorophenyl)-5-[2-(dimethylamino)ethyl]-4-methyl-1H-pyrazolo[4,3-c]pyridine-3,6(2H,5H)-dione (0.1 M phosphate buffer, pH 7.4, 37°C) [Laleu 2010]; 0.000235 mM for 2-(2-chloro-4-fluorophenyl)-4-methyl-5-(pyridin-2-ylmethyl)-1H-pyrazolo[4,3-c]pyridine-3,6(2H,5H)-dione (0.1 M phosphate buffer, pH 7.4, 37°C) [Laleu 2010]; 0.000236 mM for 2-(2-chlorophenyl)-4-methyl-5-[(6-morpholin-4-ylpyridin-2-yl)-methyl]-1H-pyrazolo[4,3-c]pyridine-3,6(2H,5H)-dione (0.1 M phosphate buffer, pH 7.4, 37°C) [Laleu 2010]; 0.00024 mM for 1-acetyl-2-(2-chlorophenyl)-4-methyl-5-(pyridin-3-ylmethyl)-1H-pyrazolo[4,3-c]pyridine-3,6(2H,5H)-dione (0.1 M phosphate buffer, pH 7.4, 37°C) [Laleu 2010]; 0.000259 mM for 4-[[2-(2-chlorophenyl)-4-methyl-3,6-dioxo-1,2,3,6-tetrahydro-5H-pyrazolo[4,3-c]pyridin-5-yl]methyl]benzenesulfonamide (0.1 M phosphate buffer, pH 7.4, 37°C) [Laleu 2010]; 0.000259 mM for 2-(4-chlorobenzyl)-4-methyl-3-methylidene-5-(pyridin-2-ylmethyl)-1,2,3,5-tetrahydro-6H-pyrazolo[4,3-c]pyridin-6-one (0.1 M phosphate buffer, pH 7.4, 37°C) [Laleu 2010]; 0.000285 mM for 1-[(3-methoxyphenyl)acetyl]-4-methyl-2-phenyl-5-(pyridin-3-ylmethyl)-1H-pyrazolo[4,3-c]pyridine-3,6(2H,5H)-dione (0.1 M phosphate buffer, pH 7.4, 37°C) [Laleu 2010]; 0.000293 mM for 3-(4,5-dimethyl-3,6-dioxo-1,3,5,6-tetrahydro-2H-pyrazolo[4,3-c]pyridin-2-yl)benzonitrile (0.1 M phosphate buffer, pH 7.4, 37°C) [Laleu 2010]; 0.000308 mM for 2-(2-fluorophenyl)-4,5-dimethyl-1H-pyrazolo[4,3-c]pyridine-3,6(2H,5H)-dione (0.1 M phosphate buffer, pH 7.4, 37°C) [Laleu 2010]; 0.000313 mM for 2-(2-methoxyethyl)-4-methyl-3-methylidene-5-(pyridin-2-ylmethyl)-1,2,3,5-tetrahydro-6H-pyrazolo[4,3-c]pyridin-6-one (0.1 M phosphate buffer, pH 7.4, 37°C) [Laleu 2010]; 0.000326 mM for 2-[2-(4-chlorophenoxy)ethyl]-4-methyl-3-methylidene-5-(pyridin-2-ylmethyl)-1,2,3,5-tetrahydro-6H-pyrazolo[4,3-c]pyridin-6-one (0.1 M phosphate buffer, pH 7.4, 37°C) [Laleu 2010]
Ki in Homo sapiens: 0.000328 mM for N-[3-(4,5-dimethyl-3,6-dioxo-1,3,5,6-tetrahydro-2H-pyrazolo[4,3-c]pyridin-2-yl)phenyl]acetamide (0.1 M phosphate buffer, pH 7.4, 37°C) [Laleu 2010]; 0.000334 mM for 4-methyl-3-methylidene-2-(2-phenylethyl)-5-(pyridin-2-ylmethyl)-1,2,3,5-tetrahydro-6H-pyrazolo[4,3-c]pyridin-6-one (0.1 M phosphate buffer, pH 7.4, 37°C) [Laleu 2010]; 0.00034 mM for 2-(3-chlorophenyl)-4,5-dimethyl-1H-pyrazolo[4,3-c]pyridine-3,6(2H,5H)-dione (0.1 M phosphate buffer, pH 7.4, 37°C) [Laleu 2010]; 0.000342 mM for 2-(2-chloro-4-fluorobenzyl)-4-methyl-3-methylidene-5-(pyridin-2-ylmethyl)-1,2,3,5-tetrahydro-6H-pyrazolo[4,3-c]pyridin-6-one (0.1 M phosphate buffer, pH 7.4, 37°C) [Laleu 2010]; 0.000373 mM for 4-methyl-2-phenyl-5-(pyridin-3-ylmethyl)-1H-pyrazolo[4,3-c]-pyridine-3,6(2H,5H)-dione (0.1 M phosphate buffer, pH 7.4, 37°C) [Laleu 2010]; 0.000387 mM for 2,4-dimethyl-3-methylidene-5-(pyridin-2-ylmethyl)-1,2,3,5-tetrahydro-6H-pyrazolo[4,3-c]pyridin-6-one (0.1 M phosphate buffer, pH 7.4, 37°C) [Laleu 2010]; 0.000398 mM for 1-acetyl-4-methyl-2-(2-methylphenyl)-5-(pyridin-3-ylmethyl)-1H-pyrazolo[4,3-c]pyridine-3,6(2H,5H)-dione (0.1 M phosphate buffer, pH 7.4, 37°C) [Laleu 2010]; 0.000409 mM for 1-acetyl-4-methyl-2-phenyl-5-(pyridin-3-ylmethyl)-1H-pyrazolo[4,3-c]pyridine-3,6(2H,5H)-dione (0.1 M phosphate buffer, pH 7.4, 37°C) [Laleu 2010]; 0.000428 mM for 2-(2-chlorophenyl)-4-methyl-5-[4-(4-methylpiperazin-1-yl)-4-oxobutyl]-1H-pyrazolo[4,3-c]pyridine-3,6(2H,5H)-dione (0.1 M phosphate buffer, pH 7.4, 37°C) [Laleu 2010]; 0.000445 mM for 4-methyl-3-methylidene-2-[2-(morpholin-4-yl)ethyl]-5-(pyridin-2-ylmethyl)-1,2,3,5-tetrahydro-6H-pyrazolo[4,3-c]pyridin-6-one (0.1 M phosphate buffer, pH 7.4, 37°C) [Laleu 2010]; 0.000458 mM for 2-(7-chloroquinolin-4-yl)-4-methyl-3-methylidene-5-(pyridin-2-ylmethyl)-1,2,3,5-tetrahydro-6H-pyrazolo[4,3-c]pyridin-6-one (0.1 M phosphate buffer, pH 7.4, 37°C) [Laleu 2010]; 0.000463 mM for 2-benzyl-4-methyl-3-methylidene-5-(pyridin-2-ylmethyl)-1,2,3,5-tetrahydro-6H-pyrazolo[4,3-c]pyridin-6-one (0.1 M phosphate buffer, pH 7.4, 37°C) [Laleu 2010]; 0.000515 mM for 2-(2-chlorophenyl)-4-methyl-5-(4-[(4-methylpiperazin-1-yl)methyl]benzyl)-1H-pyrazolo[4,3-c]pyridine-3,6(2H,5H)-dione (0.1 M phosphate buffer, pH 7.4, 37°C) [Laleu 2010]; 0.00052 mM for 2-(2-chlorophenyl)-5-(cyclohexylmethyl)-4-methyl-1H-pyrazolo[4,3-c]pyridine-3,6(2H,5H)-dione (0.1 M phosphate buffer, pH 7.4, 37°C) [Laleu 2010]; 0.000565 mM for 2-(2-chlorophenyl)-5-(3-hydroxypropyl)-4-methyl-1H-pyrazolo[4,3-c]pyridine-3,6(2H,5H)-dione (0.1 M phosphate buffer, pH 7.4, 37°C) [Laleu 2010]
Ki in Homo sapiens: 0.000878 mM for 5-benzyl-2-(4-fluorophenyl)-4-methyl-1H-pyrazolo[4,3-c]pyridine-3,6(2H,5H)-dione (0.1 M phosphate buffer, pH 7.4, 37°C) [Laleu 2010]; 0.001208 mM for 2-(1,3-benzothiazol-2-yl)-4-methyl-5-(morpholin-4-yl)-1H-pyrazolo[4,3-c]pyridine-3,6(2H,5H)-dione (0.1 M phosphate buffer, pH 7.4, 37°C) [Laleu 2010]; 0.001418 mM for 4,5-dimethyl-2-(5-[(4-methylpiperazin-1-yl)sulfonyl]pyridin-2-yl)-1H-pyrazolo[4,3-c]pyridine-3,6(2H,5H)-dione (0.1 M phosphate buffer, pH 7.4, 37°C) [Laleu 2010]; 0.001845 mM for 2-(1,3-benzothiazol-2-yl)-5-[2-(1H-indol-3-yl)ethyl]-4-methyl-1H-pyrazolo[4,3-c]pyridine-3,6(2H,5H)-dione (0.1 M phosphate buffer, pH 7.4, 37°C) [Laleu 2010]; 0.001947 mM for 4,5-dimethyl-2-(4-phenyl-1,3-thiazol-2-yl)-1H-pyrazolo[4,3-c]pyridine-3,6(2H,5H)-dione (0.1 M phosphate buffer, pH 7.4, 37°C) [Laleu 2010]; 0.002175 mM for 2,4,5-trimethyl-1H-pyrazolo[4,3-c]pyridine-3,6(2H,5H)-dione (0.1 M phosphate buffer, pH 7.4, 37°C) [Laleu 2010]; 0.00306 mM for 2-[4-(benzyloxy)phenyl]-4,5-dimethyl-1H-pyrazolo[4,3-c]pyridine-3,6(2H,5H)-dione (0.1 M phosphate buffer, pH 7.4, 37°C) [Laleu 2010]; 0.004222 mM for 4-[[2-(1,3-benzothiazol-2-yl)-4-methyl-3,6-dioxo-1,2,3,6-tetrahydro-5H-pyrazolo[4,3-c]pyridin-5-yl]methyl]benzoic acid (0.1 M phosphate buffer, pH 7.4, 37°C) [Laleu 2010]; 0.004729 mM for 2-(1,3-benzothiazol-2-yl)-5-[2-(1H-imidazol-4-yl)ethyl]-4-methyl-1H-pyrazolo[4,3-c]pyridine-3,6(2H,5H)-dione (0.1 M phosphate buffer, pH 7.4, 37°C) [Laleu 2010]; 0.005232 mM for 4-methyl-2-phenyl-5-(2-phenylethyl)-1H-pyrazolo[4,3-c]pyridine-3,6(2H,5H)-dione (0.1 M phosphate buffer, pH 7.4, 37°C) [Laleu 2010]; 0.00544 mM for 5-(1,3-benzodioxol-5-ylmethyl)-4-methyl-2-phenyl-1H-pyrazolo[4,3-c]pyridine-3,6(2H,5H)-dione (0.1 M phosphate buffer, pH 7.4, 37°C) [Laleu 2010]; 0.00949 mM for 5-(furan-2-ylmethyl)-4-methyl-2-phenyl-1H-pyrazolo[4,3-c]pyridine-3,6(2H,5H)-dione (0.1 M phosphate buffer, pH 7.4, 37°C) [Laleu 2010]; 0.03 mM for 4-methyl-5-(3-phenoxybenzyl)-2-([1,2,4]triazolo[4,3-b]pyridazin-6-yl)-1H-pyrazolo[4,3-c]pyridine-3,6(2H,5H)-dione (Ki above 0.03 mM, 0.1 M phosphate buffer, pH 7.4, 37°C) [Laleu 2010]; 0.03 mM for 2-(4H-3,1-benzothiazin-2-yl)-1-benzyl-4-methyl-5-(tetrahydrofuran-2-ylmethyl)-1H-pyrazolo[4,3-c]pyridine-3,6(2H,5H)-dione (Ki above 0.03 mM, 0.1 M phosphate buffer, pH 7.4, 37°C) [Laleu 2010]; 0.03 mM for 2-(1,3-benzothiazol-2-yl)-1-(2-chlorobenzyl)-4-methyl-5-(morpholin-4-yl)-1H-pyrazolo[4,3-c]pyridine-3,6(2H,5H)-dione (Ki above 0.03 mM, 0.1 M phosphate buffer, pH 7.4, 37°C) [Laleu 2010]
Ki in Homo sapiens: 0.03 mM for 2-(1,3-benzothiazol-2-yl)-4-methyl-1-(pyridin-2-ylmethyl)-5-(tetrahydrofuran-2-ylmethyl)-1H-pyrazolo[4,3-c]pyridine-3,6(2H,5H)-dione (Ki above 0.03 mM, 0.1 M phosphate buffer, pH 7.4, 37°C) [Laleu 2010]; 0.03 mM for 2-(2-chlorophenyl)-5-(3-ethoxypropyl)-4-methyl-1-(pyridin-2-ylmethyl)-1H-pyrazolo[4,3-c]pyridine-3,6(2H,5H)-dione (Ki above 0.03 mM, 0.1 M phosphate buffer, pH 7.4, 37°C) [Laleu 2010]; 0.03 mM for 1-(4-fluorobenzyl)-5-[2-(1H-indol-3-yl)ethyl]-4-methyl-2-phenyl-1H-pyrazolo[4,3-c]pyridine-3,6(2H,5H)-dione (Ki above 0.03 mM, 0.1 M phosphate buffer, pH 7.4, 37°C) [Laleu 2010]; 0.03 mM for 1-(2-chlorobenzyl)-4-methyl-5-[3-(2-oxopyrrolidin-1-yl)propyl]-2-phenyl-1H-pyrazolo[4,3-c]pyridine-3,6(2H,5H)-dione (Ki above 0.03 mM, 0.1 M phosphate buffer, pH 7.4, 37°C) [Laleu 2010]
IC50 in Homo sapiens: 0.0028 mM for isorhamnetin (25°C, pH 7.4, cell lysate) [Steffen 2008]; 0.0035 mM for epigallocatechin gallate (25°C, pH 7.4, cell lysate) [Steffen 2008]; 0.0038 mM for procyanidin B2 (25°C, pH 7.4, cell lysate) [Steffen 2008]; 0.0041 mM for dihydrotamarixetin (25°C, pH 7.4, cell lysate) [Steffen 2008]; 0.0045 mM for COMT-methylated procyanidin B2 (25°C, pH 7.4, cell lysate) [Steffen 2008]; 0.0049 mM for ferulic acid (25°C, pH 7.4, cell lysate) [Steffen 2008]; 0.0049 mM for dihydrokaempferol (25°C, pH 7.4, cell lysate) [Steffen 2008]; 0.0049 mM for (-)-epicatechin glucuronide (25°C, pH 7.4, cell lysate) [Steffen 2008]; 0.0049 mM for quercetin glucuronide (25°C, pH 7.4, cell lysate) [Steffen 2008]; 0.0049 mM for isorhamnetin glucuronide (25°C, pH 7.4, cell lysate) [Steffen 2008]; 0.0061 mM for 3'-(or 4'-)methylluteolin (25°C, pH 7.4, cell lysate) [Steffen 2008]; 0.0074 mM for hesperetin (25°C, pH 7.4, cell lysate) [Steffen 2008]; 0.0074 mM for tamarixetin (25°C, pH 7.4, cell lysate) [Steffen 2008]; 0.0076 mM for diosmetin (25°C, pH 7.4, cell lysate) [Steffen 2008]; 0.0079 mM for naringenin (25°C, pH 7.4, cell lysate) [Steffen 2008]; 0.0079 mM for 3'-O-methyl epicatechin (25°C, pH 7.4, cell lysate) [Steffen 2008]; 0.008 mM for epigallocatechin (25°C, pH 7.4, cell lysate) [Steffen 2008]; 0.015 mM for epicatechin gallate (25°C, pH 7.4, cell lysate) [Steffen 2008]; 0.0207 mM for 4'-O-methyl epicatechin (25°C, pH 7.4, cell lysate) [Steffen 2008]; 0.00017 mM for 2,3,8,9-tetrahydroxy-5-(2-hydroxy-5-nitrobenzyl)phenanthridin-6(5H)-one (pH and temperature not specified in the publication) [Borbely 2010]; 0.00024 mM for N4-(3-aminophenyl)[1]benzothieno[3,2-d]pyrimidine-4,8-diamine (pH and temperature not specified in the publication) [Borbely 2010]; 0.00026 mM for 2,3,8,9-tetrahydroxy-5-(3-nitrobenzyl)phenanthridin-6(5H)-one (pH and temperature not specified in the publication) [Borbely 2010]; 0.00059 mM for 2-[(2,3,8,9-tetrahydroxy-6-oxophenanthridin-5(6H)-yl)methyl]benzonitrile (pH and temperature not specified in the publication) [Borbely 2010]; 0.00063 mM for (3Z)-3-[4-hydroxy-3,5-di(propan-2-yl)benzylidene]-1,3-dihydro-2H-indol-2-one (pH and temperature not specified in the publication) [Borbely 2010]; 0.00068 mM for 3,5,7-trihydroxy-2-(4-hydroxy-3-methylphenyl)-4H-chromen-4-one (pH and temperature not specified in the publication) [Borbely 2010]; 0.00074 mM for 2-(3,4-dihydroxyphenyl)-3,7-dihydroxy-6-methoxy-4H-chromen-4-one (pH and temperature not specified in the publication) [Borbely 2010]
IC50 in Homo sapiens: 0.00079 mM for 3-(3,4-dihydroxycyclohexa-2,4-dien-1-yl)-2,7-dihydroxy-4H-chromen-4-one (pH and temperature not specified in the publication) [Borbely 2010]; 0.00083 mM for quercetin 3-O-alpha-D-glucopyranoside (pH and temperature not specified in the publication) [Borbely 2010]; 0.00085 mM for 2-(3,4-dihydroxyphenyl)-5,7-dihydroxy-4H-chromen-4-one (pH and temperature not specified in the publication) [Borbely 2010]; 0.00091 mM for N'1,N'2-bis[(E)-(2,3-dihydroxyphenyl)methylidene]ethanedihydrazide (pH and temperature not specified in the publication) [Borbely 2010]; 0.00096 mM for 2-hydroxy-5-[(2-hydroxybenzyl)amino]benzoic acid (pH and temperature not specified in the publication) [Borbely 2010]; 0.001 mM for (2Z)-2-(5-hydroxy-4,6-dimethyl-2-oxo-1,2-dihydro-3H-indol-3-ylidene)-N,N-di(prop-2-en-1-yl)hydrazinecarbothioamide (pH and temperature not specified in the publication) [Borbely 2010]; 0.00102 mM for 2-[(2E)-2-(3,4-dihydroxybenzylidene)hydrazinyl]-N-(3-nitrophenyl)-2-oxoacetamide (pH and temperature not specified in the publication) [Borbely 2010]; 0.00102 mM for 2-(3,4-dihydroxyphenyl)-5-hydroxy-3,7-dimethoxy-4H-chromen-4-one (pH and temperature not specified in the publication) [Borbely 2010]; 0.00107 mM for N4-(4-aminophenyl)[1]benzothieno[3,2-d]pyrimidine-4,8-diamine (pH and temperature not specified in the publication) [Borbely 2010]; 0.00113 mM for 5,7-dihydroxy-2-(4-hydroxyphenyl)-4H-chromen-4-one (pH and temperature not specified in the publication) [Borbely 2010]; 0.00113 mM for (3Z)-3-(3,4-dihydroxybenzylidene)-5-nitro-1,3-dihydro-2H-indol-2-one (pH and temperature not specified in the publication) [Borbely 2010]; 0.00116 mM for N'1,N'2-bis[(E)-(3,4-dihydroxyphenyl)methylidene]ethanedihydrazide (pH and temperature not specified in the publication) [Borbely 2010]; 0.0012 mM for 3,5,7-trihydroxy-2-(4-hydroxyphenyl)-4H-chromen-4-one (pH and temperature not specified in the publication) [Borbely 2010]; 0.00127 mM for methyl 2-hydroxy-5-[(2-hydroxybenzyl)amino]benzoate (pH and temperature not specified in the publication) [Borbely 2010]; 0.0013 mM for N-(3-aminophenyl)-N'-[1-(4-hydroxy-3-methoxyphenyl)ethyl]ethanediamide (pH and temperature not specified in the publication) [Borbely 2010]; 0.00134 mM for 5-[(2,5-dihydroxybenzyl)amino]-2-hydroxybenzoic acid (pH and temperature not specified in the publication) [Borbely 2010]; 0.0014 mM for N-[(3Z)-3-(4-hydroxy-3-methoxybenzylidene)-2-oxo-2,3-dihydro-1H-indol-5-yl]acetamide (pH and temperature not specified in the publication) [Borbely 2010]
IC50 in Homo sapiens: 0.00158 mM for 2,3,8,9-tetrahydroxy-5-(4-nitrobenzyl)phenanthridin-6(5H)-one (pH and temperature not specified in the publication) [Borbely 2010]; 0.00158 mM for 2,3,8,9-tetrahydroxy-5-[2-(phenylsulfonyl)benzyl]phenanthridin-6(5H)-one (pH and temperature not specified in the publication) [Borbely 2010]; 0.00164 mM for N-[1-(3,4-dihydroxyphenyl)ethyl]-N'-(3-nitrophenyl)ethanediamide (pH and temperature not specified in the publication) [Borbely 2010]; 0.001 mM for FLRGSSACCSTRVRRQL (pH and temperature not specified in the publication) [El-Benna 2012]; 0.002 mM for CSTRVRRQLDRNLTFHK (pH and temperature not specified in the publication) [El-Benna 2012]; 0.004 mM for RGVHFIF (pH and temperature not specified in the publication) [El-Benna 2012]; 0.004 mM for ISNSESGPRGVHFIFNKENF (pH and temperature not specified in the publication) [El-Benna 2012]; 0.01 mM for LKSVWYKYCN (pH and temperature not specified in the publication) [El-Benna 2012]; 0.01 mM for FAVHHDEEDVITG (pH and temperature not specified in the publication) [El-Benna 2012]; 0.02 mM for KTIELQMKKKGFKM (pH and temperature not specified in the publication) [El-Benna 2012]; 0.025 mM for LKLKKIYFYWLCRDTHAF (pH and temperature not specified in the publication) [El-Benna 2012]; 0.03 mM for CERLVRFWRSQQKVV (pH and temperature not specified in the publication) [El-Benna 2012]; 0.034 mM for VWYYRVYDIPPKFFYTRKLL (pH and temperature not specified in the publication) [El-Benna 2012]; 0.04 mM for STRVRRQLDRNLTF (pH and temperature not specified in the publication) [El-Benna 2012]; 0.05 mM for LKSVWYKYCNN (pH and temperature not specified in the publication) [El-Benna 2012]
KM in Homo sapiens: 0.04 mM for NADPH [Umeki 1994a]; 0.1 mM for NADPH (pH 7.4, 30°C, 1.5 mM Ca2+, patients with Grave's disease) [Leseney 1999]; 0.1 mM for NADH (pH 7.4, 30°C, 1.5 mM Ca2+, patients with Grave's disease) [Leseney 1999]; 0.015 mM for NADPH (subunit p40phox-depleted cytosol in the absencee of recombinant wild-type p40phox, pH 7.3, 37°C) [Bissonnette 2008]; 0.024 mM for NADPH (subunit p40phox-depleted cytosol in the presence of recombinant wild-type p40phox, pH 7.3, 37°C) [Bissonnette 2008]
Specific activity in Homo sapiens: voltage-clamp experiments, enzyme activity depends on both membrane potential and concentration of NADPH, the shape of the Ie-V curve is influenced by the concentration of NADPH in the submillimolar range [Petheo 2005]
Function in Homo sapiens: physiological function (cardiovascular NAD(P)H oxidases play important roles in physiological processes such as blood pressure regulation as well as pathophysiological events including hypertension and atherosclerosis) [Arora 2010]; physiological function (NAD(P)H oxidase-derived reactive oxygen species play a role in the development and progression of atherosclerosis) [Muller 2009]; physiological function (NAD(P)H oxidase is the major source of reactive oxygen species generation in the vasculature in response to high glucose and advanced glycation end-products. NAD(P)H oxidase in phagocytic cells releases reactive oxygen species as a defense against pathogens. Activation of NAD(P)H oxidase in diabetes leads to a cascade of reactive oxygen species production and impaired antioxidant defenses. In early stages of diabetes, NAD(P)H oxidase-derived reactive oxygen species may serve as intracellular mediators to regulate redox-sensitive transcription factors (e.g. Nrf2) involved in adaptive responses to oxidative stress) [Gao 2009]; malfunction (isozyme Nox4 is involved in a variety of diseases such as idiopathic pulmonary fibrosis, pulmonary arterial hypertension, diabetic nephropathy, and complications such as diabetic cardiomyopathy and neuropathy and retinopathy or cancers like metastatic renal cell carcinoma) [Laleu 2010]; physiological function (oxidative stress is dependent on the upregulation of NAD(P)H oxidase 4, a reactive oxygen species Nox homologue, triggering endoplasmic reticulum stress. The endoplasmic reticulum stress pathway through activation of Nox4 by integrins alpha1beta1 plays a key role in 3-deoxyglucosone-collagen-induced caspase-3 activation, which may play an important role in the pathogenesis of diabetic wounds) [Loughlin 2010]; malfunction (excessive NADPH oxidase activation and reactive oxygen species overproduction are believed to participate in disorders such as joint, lung, vascular and intestinal inflammation) [El-Benna 2012]; active phagocyte NADPH oxidase is a multicomponent enzyme complex composed of six proteins: p22phox (phox: phagocyte oxidase), gp91phox/NOX2, p47phox, p67phox, p40phox and the small G-protein Rac1 or Rac2 [El-Benna 2012]; physiological function (reactive oxygen species production by the phagocyte NADPH oxidase is essential for host defenses against pathogens. Reactive oxygen species are very reactive with biological molecules such as lipids, proteins and DNA, potentially resulting in cell dysfunction and tissue insult. Enzyme component P47phox is phosphorylated on multiple sites located in its carboxy-terminal portion, including serines 303-379, which play a central role in NADPH oxidase activation and regulation. In human neutrophils, various protein kinases have been implicated in the activation of NADPH oxidase, among which the PKC and MAP kinase families appear to play a major role) [El-Benna 2012]
Function in Homo sapiens: malfunction (in pathological circumstances, excess Nox2 can lead to oxidative stress and disease development. NOX2 V204A mutant is a competitive inhibitor of wild-type p67phox. Binding of the PB1 domain of NOX2 to p40phox is abolished by a K355A mutation in NOX2. Depletion or mutation of p40phox impairs reactive oxygen species production in neutrophils and endothelial cells. Upregulation of Nox1 can lead to oxidative stress in the cardiovascular system) [Lassegue 2012]; metabolism (tight regulation, critical to avoid excessive production of deleterious superoxide, is evident from the large number of proteins involved in oxidase assembly. These include Nox2 itself, p22phox, p47phox, p67phox, and p40phox, all essential subunits whose mutations can cause CGD Also crucial is Rac GTPase, which binds p67phox and the dehydrogenase domain of Nox2. In the resting state, Nox2 and p22phox form an inactive membrane complex known as cytochrome b558. Product superoxide is the first reactive oxygen species in a cascade of metabolites including hydrogen peroxide and peroxynitrite) [Lassegue 2012]; Nox5 is similar to other Nox enzymes, with 6 transmembrane helices expected to bind 2 hemes and a cytosolic dehydrogenase domain including FAD and NADPH binding sites, but neither Nox5 isoform appears to require cytosolic subunits or p22phox. Presence of an additional cytosolic N-terminal segment, containing 4 calcium binding EF-hands in Nox5. Nox4 activity is constitutive, isozyme Nox4D appears to be fully active, although it lacks most of the transmembrane domain, it might retain activity by coupling to electron acceptors, such as cytochrome c in mitochondria, which might also be an alternative route of hydrogen peroxide formation by full-length Nox4. Nox4, Nox1 and Nox2 bind to p22phox, the interaction is abolished by mutation of heme-binding histidine 115. Nox2 is composed of two main domains of equal sizes with very different properties. The amino-terminal moiety includes six transmembrane alpha-helices I-VI connected by 5 loops A-E. Because both N- and C-termini are cytosolic, 3 loops are extracellular and include consensus asparagine glycosylation sites, whereas the other 2 are intracellular and accessible to cytosolic regulators. The cytosolic carboxy-terminal moiety of Nox2 constitutes a dehydrogenase domain that includes consensus binding sites for its NADPH substrate and FAD cofactor, activation domain of p67phox triggers FAD reduction by Nox2. A charge compensation mechanism, required to balance electron transport by Nox2 and sustain its activity, is provided by a voltage-gated proton channel8 and the chloride/proton antiporter ClC-3. The first SH3 domain of NOX2 increases oxidase activity, the NOX2 PB1 domain allows binding to p40phox. The C-terminal SH3 domain of p67phox of NOX2 is responsible for binding the proline-rich region of p47phox and therefore allows p67phox translocation to the membrane after activation. The C-terminal PB1 domain of p40phox interacts with the PB1 domain of p67phox. Nox1, like Nox2, associates with p22phox to form a membrane-bound cytochrome [Lassegue 2012]

References:
[Umeki 1994a] Umeki, S. Prostaglandin E1 and analogs of prostacyclin influencing superoxide production by the human neutrophil NADPH oxidase system (1994), Int. J. Biochem., 26, 1003-1008.
[Leseney 1999] Leseney, A.M.; Deme, D.; Legue, O.; Ohayon, R.; Chanson, P.; Sales, J.P.; Pires de Carvalho, D.; Dupuy, C.; Virion, A. Biochemical characterization of a Ca2+/NAD(P)H-dependent H2O2 generator in human thyroid tissue (1999), Biochimie, 81, 373-380.
[Ferreira 2003] Ferreira, A.C.F.; Cardoso, L.d.C.; Rosenthal, D.; Pires de Carvalho, D. Thyroid Ca2+/NADPH-dependent H2O2 generation is partially inhibited by propylthiouracil and methimazole (2003), Eur. J. Biochem., 270, 2363-2368.
[Petheo 2005] Petheo, G.L.; Demaurex, N. Voltage- and NADPH-dependence of electron currents generated by the phagocytic NADPH oxidase (2005), Biochem. J., 388, 485-491.
[Steffen 2008] Steffen, Y.; Gruber, C.; Schewe, T.; Sies, H. Mono-O-methylated flavanols and other flavonoids as inhibitors of endothelial NADPH oxidase (2008), Arch. Biochem. Biophys., 469, 209-219.
[Bissonnette 2008] Bissonnette, S.A.; Glazier, C.M.; Stewart, M.Q.; Brown, G.E.; Ellson, C.D.; Yaffe, M.B. Phosphatidylinositol 3-phosphate-dependent and -independent functions of p40phox in activation of the neutrophil NADPH oxidase (2008), J. Biol. Chem., 283, 2108-2119.
[Arora 2010] Arora, S.; Vaishya, R.; Dabla, P.K.; Singh, B. NAD(P)H oxidases in coronary artery disease (2010), Adv. Clin. Chem., 50, 65-86.
[Muller 2009] Muller, G.; Morawietz, H. Nitric oxide, NAD(P)H oxidase, and atherosclerosis (2009), Antioxid. Redox Signal., 11, 1711-1731.
[Gao 2009] Gao, L.; Mann, G.E. Vascular NAD(P)H oxidase activation in diabetes: a double-edged sword in redox signalling (2009), Cardiovasc. Res., 82, 9-20.
[Borbely 2010] Borbely, G.; Szabadkai, I.; Horvath, Z.; Marko, P.; Varga, Z.; Breza, N.; Baska, F.; Vantus, T.; Huszar, M.; Geiszt, M.; Hunyady, L.; Buday, L.; Orfi, L.; Keri, G. Small-molecule inhibitors of NADPH oxidase 4 (2010), J. Med. Chem., 53, 6758-6762.
[Laleu 2010] Laleu, B.; Gaggini, F.; Orchard, M.; Fioraso-Cartier, L.; Cagnon, L.; Houngninou-Molango, S.; Gradia, A.; Duboux, G.; Merlot, C.; Heitz, F.; Szyndralewiez, C.; Page, P. First in class, potent, and orally bioavailable NADPH oxidase isoform 4 (Nox4) inhibitors for the treatment of idiopathic pulmonary fibrosis (2010), J. Med. Chem., 53, 7715-7730.
[Loughlin 2010] Loughlin, D.T.; Artlett, C.M. Precursor of advanced glycation end products mediates ER-stress-induced caspase-3 activation of human dermal fibroblasts through NAD(P)H oxidase 4 (2010), PLoS ONE, 5, e11093.
[El-Benna 2012] El-Benna, J.; Dang, P.M.; Perianin, A. Towards specific NADPH oxidase inhibition by small synthetic peptides (2012), Cell. Mol. Life Sci., 69, 2307-2314.
[Lassegue 2012] Lassegue, B.; San Martin, A.; Griendling, K.K. Biochemistry, physiology, and pathophysiology of NADPH oxidases in the cardiovascular system (2012), Circ. Res., 110, 1364-1390.